Exchange and demand reactions in Methanosarcina acetivorans
Subsystem of Benedict2011 - Genome-scale metoblic network of Methanosarcina acetivorans (iMB745) (BioModels BIOMD0000001097), a genome-scale metabolic model of Methanosarcina acetivorans. It holds 69 reactions.

Boundary reactions, extracellular, leaves the system: 4abz; 4hphac; ac; actn-R; ala-L; alac-S; biomass_met; btn; cbi; cbl1; cbl1hbi; cd2; ch4; ch4s; cit; co2; cys-L; dma; dms; etha; fe3; fol; for; gcald; glcn; glu-L; gly; glyb; h2; ile-L; ind3ac; leu-L; lys-L; meoh; mma; n2; nac; pac; pnto-R; pro-L; pyr; ribflv; so4; thm; tma; trp-L; unknown_cbl1deg; unknown_rbfdeg; val-L; wo4.

Boundary reactions, extracellular, both ways: ca2; cl; co; cobalt2; cu2; fe2; h2o; h2s; h; hco3; k; mg2; mn2; mobd; na1; nh4; ni2; pi; zn2.